enviPath rule bt0070-3850: Alkyne > Alkene

SMIRKS Representation
[C:2]#[C:1]>>[#6:2]=[#6:1]
Reactant SMARTS
[C:2]#[C:1]
Reactant Filter SMARTS
Product SMARTS
[#6:2]=[#6:1]
Product Filter SMARTS
Included in Composite Rules
bt0070
Scenarios
Reactions
Eawag BBD reaction r0592
Pathways
Acetylene
